Sarcosine
Mus musculus, Comparative Toxicogenomics Database, MeSH D012521

Effects on cell and tissue processes:
- [[Vehicle Emissions results in increased abundance of Particulate Matter] which affects neurotransmitter metabolic process] which results in decreased abundance of Sarcosine, in Frontal Lobe (PMID 38056096)
- [decabromodiphenyl ethane affects sarcosine metabolic process] which results in increased abundance of Sarcosine, in Liver (PMID 35817173)
